Pathway: ppGpp biosynthesis
Organism: Mycobacterium tuberculosis (strain ATCC 25618 / H37Rv)

Class: Purine metabolism

Sub-pathway: ppGpp from GDP
Step 1 of 1: Bifunctional (p)ppGpp synthase/hydrolase RelA, gene relA (Rv2583c), UniProt P9WHG9, EC 2.7.6.5, 3.1.7.2
  guanosine 3',5'-bis(diphosphate) + H2O = GDP + diphosphate + H(+) [RHEA:14253] PMID:10375643
  GTP + ATP = guanosine 3'-diphosphate 5'-triphosphate + AMP [RHEA:22088] PMID:10375643
  Cofactors: Mg(2+), Mn(2+)
  Regulation: Transferase activity occurs when RelA binds to a complex containing uncharged tRNA, ribosomes, and mRNA (RelA activating complex or RAC). The addition of charged tRNA to this complex has the opposite effect, inhibiting transferase activity and activating hydrolysis activity.

Sub-pathway: ppGpp from GTP
Step 1 of 2: Bifunctional (p)ppGpp synthase/hydrolase RelA, gene relA (Rv2583c), UniProt P9WHG9, EC 2.7.6.5, 3.1.7.2
  guanosine 3',5'-bis(diphosphate) + H2O = GDP + diphosphate + H(+) [RHEA:14253] PMID:10375643
  GTP + ATP = guanosine 3'-diphosphate 5'-triphosphate + AMP [RHEA:22088] PMID:10375643
  Cofactors: Mg(2+), Mn(2+)
  Regulation: Transferase activity occurs when RelA binds to a complex containing uncharged tRNA, ribosomes, and mRNA (RelA activating complex or RAC). The addition of charged tRNA to this complex has the opposite effect, inhibiting transferase activity and activating hydrolysis activity.
  Function: In eubacteria ppGpp (guanosine 3'-diphosphate 5'-diphosphate) is a mediator of the stringent response that coordinates a variety of cellular activities in response to changes in nutritional abundance. This enzyme catalyzes both the formation of pppGpp, which is then hydrolyzed to form ppGpp, as well as the hydrolysis of ppGpp. RelA is probably a key factor in the pathogenesis of M.tuberculosis as it regulates the intracellular concentrations of (p)ppGpp.
